ModE regulon
Erwinia amylovora ATCC 49946, RegPrecise 3

Biological process: Molybdopterin biosynthesis; Molybdenum homeostasis
Effector: Molybdate
Regulator family: ModE
Regulator locus tag: EAM_1199
Regulog: ModE - Enterobacteriales
Regulator type: Transcription factor
Regulation mode: repressor (activator)
Size: 8 genes in 2 operons
Method: comparative genomics reconstruction; positions are relative to the first gene's start codon

Regulated operons:
- moaA-moaB-moaC-moaD-moaE. Site: CGCTATATATCAAAATATATAGCG at -211 (score 6.5). Genes: moaA (EAM_1218): Molybdenum cofactor biosynthesis protein MoaA; moaB (EAM_1219): Molybdenum cofactor biosynthesis protein MoaB; moaC (EAM_1220): Molybdenum cofactor biosynthesis protein MoaC; moaD (EAM_1221): Molybdenum cofactor biosynthesis protein MoaD; moaE (EAM_1222): Molybdenum cofactor biosynthesis protein MoaE.
- modA-modB-modC. Site: CGTTATATCATCATATATATAGCG at -44 (score 6). Genes: modA (EAM_1202): Molybdenum ABC transporter, periplasmic molybdenum-binding protein ModA (TC 3.A.1.8.1); modB (EAM_1203): Molybdenum transport system permease protein ModB (TC 3.A.1.8.1); modC (EAM_1204): Molybdenum transport ATP-binding protein ModC (TC 3.A.1.8.1).
